Organism: Homo sapiens

Regulation collected from pathway and interaction resources:
1. FOXP3 (Forkhead box protein P3) regulates transcription of [this gene product] [HTRIdb; PMID 20554955]
2. HIF1A (Hypoxia-inducible factor 1-alpha) regulates transcription of [this gene product] [HTRIdb; PMID 19828020]

Intercellular roles and location: intracellular

Target: C2orf42
Identifier: Q9NWW7
Protein name: Uncharacterized protein C2orf42